Adrenergic alpha-Antagonists
Canis lupus familiaris, Comparative Toxicogenomics Database, MeSH D000317

Effects on cell and tissue processes:
- Adrenergic alpha-Antagonists inhibits the reaction [Morphine results in increased vasoconstriction], in Heart, Blood Vessels (PMID 236324)
